sinapoylglucose--malate O-sinapoyltransferase
Rhea reaction RHEA:12625

Enzyme classification: EC 2.3.1.92, sinapoylglucose--malate O-sinapoyltransferase
Equation: 1-O-(trans-sinapoyl)-beta-D-glucose + (S)-malate = sinapoyl (S)-malate + D-glucose
Left side:
- 1-O-(trans-sinapoyl)-beta-D-glucose [1-O-sinapoyl-β-D-glucose]: CHEBI:16546; formula C17H22O10, charge 0; SMILES COc1cc(/C=C/C(=O)O[C@@H]2O[C@H](CO)[C@@H](O)[C@H](O)[C@H]2O)cc(OC)c1O
- (S)-malate [(S)-malate(2−)]: CHEBI:15589; formula C4H4O5, charge -2; SMILES O=C([O-])C[C@H](O)C(=O)[O-]
Right side:
- sinapoyl (S)-malate [sinapoyl (S)-malate(2−)]: CHEBI:57426; formula C15H14O9, charge -2; SMILES COc1cc(/C=C/C(=O)[O-])cc(OC)c1OC(=O)[C@@H](O)CC(=O)[O-]
- D-glucose [D-glucopyranose]: CHEBI:4167; formula C6H12O6, charge 0; SMILES OC[C@H]1OC(O)[C@H](O)[C@@H](O)[C@@H]1O
Reaction SMILES (left to right): COC1=CC(/C=C/C(=O)O[C@@H]2O[C@H](CO)[C@@H](O)[C@H](O)[C@H]2O)=CC(OC)=C1O.O=C([O-])C[C@H](O)C(=O)[O-]>>COC1=CC(/C=C/C(=O)[O-])=CC(OC)=C1OC(=O)[C@@H](O)CC(=O)[O-].OC[C@H]1OC(O)[C@H](O)[C@@H](O)[C@@H]1O
Status: approved, chemically balanced.
Gene Ontology function: GO:0016754 sinapoylglucose-malate O-sinapoyltransferase activity
Cross-references: MetaCyc 2.3.1.92-RXN; KEGG R03323

Enzymes curated in Swiss-Prot (1 proteins, 1 organisms):
- Arabidopsis thaliana (Mouse-ear cress): SCPL8, Serine carboxypeptidase-like 8 (Q8RUW5; physiological direction left-to-right; experimental; PMID:10948250, PMID:17600138, PMID:19969522)

Literature: PMID:24178050
